Regulon: Cbei_4343 regulon
Species: Clostridium novyi NT
Database: RegPrecise 3
Biological process: Multidrug resistance; Multidrug efflux
Regulator family: GntR/Others
Regulator locus tag: NT01CX_2435
Regulog: Cbei_4343 - Clostridia-1
Regulator type: Transcription factor
Size: 3 genes in 1 operons
Method: comparative genomics reconstruction; positions are relative to the first gene's start codon

Regulated operons:
- Cbei_4343-BH0652-BH0653. Site: TGTATATACTGTATATAAAGAATATATACAGTATATACA at -54 (score 9.2). Genes: Cbei_4343 (NT01CX_2435): Transcriptional regulator, GntR family; BH0652 (NT01CX_2434): ABC-type multidrug transport system, ATPase component; BH0653 (NT01CX_2433): ABC-type multidrug transport system, permease component.
